ECI2, enoyl-CoA delta isomerase 2 (Homo sapiens)

Lipid-related gene in the LIPID MAPS Proteome Database (LMP001040). Gene ID 10455. UniProt O75521.

Synonyms: ACBD2; DRS-1; DRS1; HCA88; PECI; dJ1013A10.3
Alternate names: enoyl-CoA delta isomerase 2, mitochondrial; DBI-related protein 1; dodecenoyl-CoA isomerase; D3,D2-enoyl-CoA isomerase; renal carcinoma antigen NY-REN-1; delta(3),delta(2)-enoyl-CoA isomerase; peroxisomal D3,D2-enoyl-CoA isomerase; peroxisomal 3,2-trans-enoyl-CoA isomerase; acyl-Coenzyme A binding domain containing 2; diazepam-binding inhibitor-related protein 1; hepatocellular carcinoma-associated antigen 88
Map Location: 6p24.3
EC Number: 5.3.3.8
Summary: This gene encodes a member of the hydratase/isomerase superfamily. The protein encoded is a key mitochondrial enzyme involved in beta-oxidation of unsaturated fatty acids. It catalyzes the transformation of 3-cis and 3-trans-enoyl-CoA esters arising during the stepwise degradation of cis-, mono-, and polyunsaturated fatty acids to the 2-trans-enoyl-CoA intermediates. Alternatively spliced transcript variants have been described. [provided by RefSeq, Aug 2011]
Catalytic Activity: (3Z)-dodec-3-enoyl-CoA = (2E)-dodec-2-enoyl- CoA.
Function: Able to isomerize both 3-cis and 3-trans double bonds into the 2-trans form in a range of enoyl-CoA species. Has a preference for 3-trans substrates (By similarity).
Similarity: Contains 1 ACB (acyl-CoA-binding) domain.
Similarity: In the C-terminal section; belongs to the enoyl-CoA hydratase/isomerase family.
Subcellular Location: Isoform 1: Mitochondrion .
Subcellular Location: Isoform 2: Peroxisome matrix.
Tissue Specificity: Abundant in heart, skeletal muscle and liver. Expressed in CD34(+) T-cells and CD34(+) bone marrow cells.
KEGG pathways: Fatty acid degradation; Peroxisome
GO function: dodecenoyl-CoA delta-isomerase activity (IDA); fatty-acyl-CoA binding (IEA); receptor binding (IPI)
GO process: fatty acid catabolic process (IDA)
GO component: intracellular membrane-bounded organelle (IDA); membrane (IDA); mitochondrion (IDA); nucleus (IDA); peroxisomal matrix (IDA); peroxisome (IEA)
Domains: Acyl-CoA-binding protein, ACBP; Acyl-CoA-binding protein, ACBP, conserved site; ClpP/crotonase-like domain; Crotonase_core_superfam; FERM/acyl-CoA-binding protein, 3-helical bundle